MNXR179009: TRANS-RXNAVI-27585.ce

Reaction: PMF [side 1] + Ca(2+) [side 1] = PMF [side 2] + Ca(2+) [side 2]
Mass and charge balanced. Transport between compartments.
Compounds:
- PMF (MNXM01; mnx:PMF), H, charge 1, SMILES [H+]
- Ca(2+) (MNXM128; chebi:29108), Ca, charge 2, SMILES [Ca+2]

The same reaction in each source database:
- ModelSEED rxn29824 (TRANS-RXNAVI-27585.ce): Ca2+ [outside] + H+ [outside] = Ca2+ [inside] + H+ [inside]
